Rienksma2014 - Genome-scale constraint-based metabolic model of M.tuberculosis (BioModels MODEL1411110000): genome-scale metabolic model of Mycobacterium tuberculosis
Model created from Excel spreadsheet: sMtb2.xls

The model has 1192 reactions, 1047 metabolites and 915 genes. Metabolites by compartment: cytoplasm 928, extracellular 119.

Subsystems (reactions, genes):
- Mycolic acid pathway: 193, 40
- Transport: 163, 91
- Lipid metabolism: 89, 129
- Dimycocerosate ester biosynthesis: 79, 24
- Cofactor biosynthesis: 55, 56
- Purine metabolism: 47, 41
- Cholesterol degradation: 34, 32
- Pyrimidine metabolism: 31, 24
- Cysteine and methionine metabolism: 26, 18
- Folate biosynthesis: 24, 11
- Alanine, aspartate and glutamate metabolism: 24, 28
- Glycolysis / Gluconeogenesis: 21, 29
- Glycine, serine and threonine metabolism: 19, 24
- Beta-oxidation pathway: 19, 60
- Starch and sucrose metabolism: 18, 16
- Porphyrin metabolism: 16, 12
- Nicotinate and nicotinamide metabolism: 15, 15
- Pentose phosphate pathway: 14, 13
- Valine, leucine and isoleucine degradation: 14, 15
- Phenylalanine, tyrosine and tryptophan biosynthesis: 14, 15
- Arginine and proline metabolism: 14, 14
- Phosphatidyl inositol mannoside biosynthesis: 14, 6
- Terpenoid backbone biosynthesis: 13, 14
- Glycerophospholipid metabolism: 13, 39
- Citrate cycle (TCA cycle): 13, 28
- Riboflavin metabolism: 11, 8
- Pantothenate and CoA biosynthesis: 10, 12
- Mycobactin biosynthesis: 10, 12
- Lysine biosynthesis: 10, 10
- Histidine metabolism: 9, 10
- Menaquinone biosynthesis: 8, 6
- Glyoxylate and dicarboxylate metabolism: 8, 7
- Valine, leucine and isoleucine biosynthesis: 8, 9
- Arabinogalactan biosynthesis: 7, 10
- Peptidoglycan and lipopolysaccharide biosynthesis: 7, 8
- Nitrogen metabolism: 6, 9
- Sulfur metabolism: 6, 5
- Amino sugar and nucleotide sugar metabolism: 6, 4
- Tyrosine metabolism: 5, 2
- Pyruvate metabolism: 5, 5
- Mycothiol biosynthesis: 5, 4
- Peptidoglycan biosynthesis: 5, 4
- Galactose metabolism: 5, 7
- Fructose and mannose metabolism: 4, 4
- p-HBAD biosynthesis: 4, 4
- Polyketide sugar unit biosynthesis: 4, 6
- Pyridoxine metabolism: 4, 3
- Sulfolipid biosynthesis: 4, 6
- Inositol phosphate metabolism: 3, 5
- L-alpha-aminoadipic acid (L-AAA) biosynthesis: 3, 2
- Spermidine biosynthesis: 3, 2
- Glycerolipid metabolism: 3, 4
- Biomass and Maintenance: 3, 0
- Carbon metabolism: 3, 6
- Respiratory chain: 3, 25
- Quinolinate biosynthesis: 3, 2
- Glutathione metabolism: 3, 3
- Fatty acid biosynthesis: 3, 20
- Ubiquinone and other terpenoid-quinone biosynthesis: 3, 1
- Pentose and glucuronate interconversions: 3, 3
- Propanoate metabolism: 3, 2
- Methylcitrate cycle: 2, 4
- Butanoate metabolism: 2, 2
- Lipoate biosynthesis: 2, 2
- Glyoxal pathway: 2, 3
- Porphyrin and chlorophyll metabolism: 2, 2
- Phosphate metabolism: 2, 2
- Arabinogalactan peptidoglycan biosynthesis: 2, 1
- Peroxide metabolism: 1, 1
- Lipoamide metabolism: 1, 1
- Phenylalanine metabolism: 1, 2
- respiratory chain: 1, 2
- Glycerol metabolism: 1, 2
- Benzoate degradation: 1, 1

Biomass reaction Biomass growth in vitro: 57.03 ATP + 57 Water + 0.0159 Coenzyme A + 0.1625 L-Glutamate + 0.1483 L-Leucine + 0.1373 L-Valine + 0.0642 L-Isoleucine + 0.0183 NAD+ + 0.0164 NADP+ + 0.0308 L-Tyrosine + 0.0351 L-Asparagine + 0.2184 L-Alanine + 0.158 Glycine + 0.0892 L-Serine + 0.1384 L-Glutamine + 0.0924 L-Proline + 0.1148 L-Arginine + 0.0317 L-Lysine + 0.0886 L-Aspartate + 0.0155 L-Cysteine + 0.001 Fe2+ + 0.025 Glycerol + 0.0343 L-Histidine + 0.0285 L-Methionine + 0.0429 L-Phenylalanine + 0.0971 Triacylglycerol + 0.0917 L-Threonine + 0.0218 L-Tryptophan + 0.0807 Ribose + 0.001 Fe3+ + 0.0168 CTP + 0.001 Reduced ferredoxin + 0.001 Oxidized ferredoxin + 0.3715 Amylose monomer + 0.2767 D-Mannose + 0.3715 D-glucan monomer + 0.0417 S-Adenosyl-L-methionine + 0.0012 Spermidine + 0.0168 GTP + 0.0155 FAD + 0.0194 dCTP + 0.0088 UTP + 0.0102 dTTP + 0.001 Tetrahydrofolate + 0.0194 dGTP + 0.0102 dATP + 0.001 Guanosine 3-diphosphate 5-triphosphate + 0.001 Siroheme + 0.0019 acyl phosphatidylinositol mannoside di-mannose + 0.0033 di-acyl phosphatidylinositol mannoside di-mannose + 0.0001 GDP-mannose + 0.0033 acyl phosphatidylinositol mannoside hexa-mannose + 0.0033 di-acyl phosphatidylinositol mannoside hexa-mannose + 0.0033 acyl phosphatidylinositol mannoside mannose + 0.0379 GDP-L-fucose + 0.0179 Mycothiol + 0.0402 C78-alpha-mycolate-PP + 0.0142 Menaquinone + 0.0012 Dihydrolipoamide + 0.0001 PENTA-METHYL-TRICONTANOYL-COA + 0.0049 Phosphatidylethanolamine + 0.0124 Cardiolipin + 0.0012 S-Methyl-5-thio-D-ribose 1-phosphate + 0.001 Heme O + 0.001 Heme A + 0.001 Molybdopterin + 0.001 Thiamin diphosphate + 0.0023 arabinogalactan-peptidoglycan large cell wall complex + 0.0529 arabinofuranose-decaprenylphosphate + 0.0628 UDP-N-acetylmuramate => 57 ADP + 57 Orthophosphate + 0.0417 S-Adenosyl-L-homocysteine

Biomass reaction Biomass growth: 57.03 ATP + 57 Water + 0.0132 Coenzyme A + 0.1625 L-Glutamate + 0.1483 L-Leucine + 0.1373 L-Valine + 0.0642 L-Isoleucine + 0.0152 NAD+ + 0.0136 NADP+ + 0.0308 L-Tyrosine + 0.0351 L-Asparagine + 0.2184 L-Alanine + 0.158 Glycine + 0.0892 L-Serine + 0.1384 L-Glutamine + 0.0924 L-Proline + 0.1148 L-Arginine + 0.0317 L-Lysine + 0.0886 L-Aspartate + 0.0155 L-Cysteine + 0.0008 Fe2+ + 0.0184 Glycerol + 0.0343 L-Histidine + 0.0285 L-Methionine + 0.0429 L-Phenylalanine + 0.0713 Triacylglycerol + 0.0917 L-Threonine + 0.0183 alpha,alpha-Trehalose 6-phosphate + 0.0218 L-Tryptophan + 0.0511 Ribose + 0.4661 D-Glucose + 0.0003 Mycobactin with malonyl group + 0.0003 Mycobactin with octadecenoyl group + 0.0003 Mycobactin with octadecanoyl group + 0.0008 Fe3+ + 0.0168 CTP + 0.0008 Reduced ferredoxin + 0.0008 Oxidized ferredoxin + 0.0064 hydroxyphthioceranoyl-CoA + 0.0064 sulfolipid-1 + 0.2352 Amylose monomer + 0.1752 D-Mannose + 0.2352 D-glucan monomer + 0.0347 S-Adenosyl-L-methionine + 0.0035 Spermidine + 0.0222 FMN + 0.0168 GTP + 0.0129 FAD + 0.0194 dCTP + 0.0088 UTP + 0.0102 dTTP + 0.0008 Tetrahydrofolate + 0.0194 dGTP + 0.0102 dATP + 0.0008 Guanosine 3-diphosphate 5-triphosphate + 0.0008 Siroheme + 0.0014 acyl phosphatidylinositol mannoside di-mannose + 0.0024 di-acyl phosphatidylinositol mannoside di-mannose + 0.0001 GDP-mannose + 0.0024 acyl phosphatidylinositol mannoside hexa-mannose + 0.0024 di-acyl phosphatidylinositol mannoside hexa-mannose + 0.0024 acyl phosphatidylinositol mannoside mannose + 0.024 GDP-L-fucose + 0.0131 Mycothiol + 0.0295 alpha,alpha-Trehalose 6-mycolate + 0.0256 D-Mannosyl-1-phosphoundecaprenol + 0.0295 C78-alpha-mycolate-PP + 0.0118 Menaquinone + 0.001 Dihydrolipoamide + 0.0001 PENTA-METHYL-TRICONTANOYL-COA + 0.0001 Mycolipanoate + 0.0004 Mycolipenoate + 0.0002 Mycolipdienoate + 0.0036 Phosphatidylethanolamine + 0.0091 Cardiolipin + 0.0008 phthiodiocerol dimycocerosate DIMA membrane associated + 0.0008 phthiodiolone dimycocerosate DIMB membrane associated + 0.003 Phenol-phthiodiocerol dimycocerosate PHDIMA membrane associated + 0.003 Phenol-phthiodiolone dimycocerosate PHDIMB membrane associated + 0.0035 S-Methyl-5-thio-D-ribose 1-phosphate + 0.0008 Heme O + 0.0008 Heme A + 0.0008 Molybdopterin + 0.0008 Thiamin diphosphate + 0.0017 arabinogalactan-peptidoglycan large cell wall complex + 0.0388 arabinofuranose-decaprenylphosphate + 0.0397 UDP-N-acetylmuramate => 57 ADP + 57 Orthophosphate + 0.0347 S-Adenosyl-L-homocysteine